Curated chemical-gene interactions, Comparative Toxicogenomics Database (part 73 of 110)
Organism: Homo sapiens

- [NOG protein co-treated with methylmercuric chloride co-treated with the compound co-treated with 4-(5-benzo(1,3)dioxol-5-yl-4-pyridin-2-yl-1H-imidazol-2-yl)benzamide] results in increased expression of UCHL1 mRNA (PMID 27188386)
- [NOG protein co-treated with methylmercuric chloride co-treated with the compound co-treated with 4-(5-benzo(1,3)dioxol-5-yl-4-pyridin-2-yl-1H-imidazol-2-yl)benzamide] results in increased expression of UCHL5 mRNA (PMID 27188386)
- [NOG protein co-treated with methylmercuric chloride co-treated with the compound co-treated with 4-(5-benzo(1,3)dioxol-5-yl-4-pyridin-2-yl-1H-imidazol-2-yl)benzamide] results in increased expression of UNC5B mRNA (PMID 27188386)
- [NOG protein co-treated with methylmercuric chloride co-treated with the compound co-treated with 4-(5-benzo(1,3)dioxol-5-yl-4-pyridin-2-yl-1H-imidazol-2-yl)benzamide] results in increased expression of VEGFA mRNA (PMID 27188386)
- [NOG protein co-treated with methylmercuric chloride co-treated with the compound co-treated with 4-(5-benzo(1,3)dioxol-5-yl-4-pyridin-2-yl-1H-imidazol-2-yl)benzamide] results in increased expression of WASF2 mRNA (PMID 27188386)
- [NOG protein co-treated with methylmercuric chloride co-treated with the compound co-treated with 4-(5-benzo(1,3)dioxol-5-yl-4-pyridin-2-yl-1H-imidazol-2-yl)benzamide] results in increased expression of WASL mRNA (PMID 27188386)
- [NOG protein co-treated with methylmercuric chloride co-treated with the compound co-treated with 4-(5-benzo(1,3)dioxol-5-yl-4-pyridin-2-yl-1H-imidazol-2-yl)benzamide] results in increased expression of WEE1 mRNA (PMID 27188386)
- [NOG protein co-treated with methylmercuric chloride co-treated with the compound co-treated with 4-(5-benzo(1,3)dioxol-5-yl-4-pyridin-2-yl-1H-imidazol-2-yl)benzamide] results in increased expression of WNK1 mRNA (PMID 27188386)
- [NOG protein co-treated with methylmercuric chloride co-treated with the compound co-treated with 4-(5-benzo(1,3)dioxol-5-yl-4-pyridin-2-yl-1H-imidazol-2-yl)benzamide] results in increased expression of WWC3 mRNA (PMID 27188386)
- [NOG protein co-treated with methylmercuric chloride co-treated with the compound co-treated with 4-(5-benzo(1,3)dioxol-5-yl-4-pyridin-2-yl-1H-imidazol-2-yl)benzamide] results in increased expression of YBEY mRNA (PMID 27188386)
- [NOG protein co-treated with methylmercuric chloride co-treated with the compound co-treated with 4-(5-benzo(1,3)dioxol-5-yl-4-pyridin-2-yl-1H-imidazol-2-yl)benzamide] results in increased expression of YBX3 mRNA (PMID 27188386)
- [NOG protein co-treated with methylmercuric chloride co-treated with the compound co-treated with 4-(5-benzo(1,3)dioxol-5-yl-4-pyridin-2-yl-1H-imidazol-2-yl)benzamide] results in increased expression of ZFAND5 mRNA (PMID 27188386)
- [NOG protein co-treated with methylmercuric chloride co-treated with the compound co-treated with 4-(5-benzo(1,3)dioxol-5-yl-4-pyridin-2-yl-1H-imidazol-2-yl)benzamide] results in increased expression of ZHX2 mRNA (PMID 27188386)
- [NOG protein co-treated with methylmercuric chloride co-treated with the compound co-treated with 4-(5-benzo(1,3)dioxol-5-yl-4-pyridin-2-yl-1H-imidazol-2-yl)benzamide] results in increased expression of ZMAT3 mRNA (PMID 27188386)
- [NOG protein co-treated with methylmercuric chloride co-treated with the compound co-treated with 4-(5-benzo(1,3)dioxol-5-yl-4-pyridin-2-yl-1H-imidazol-2-yl)benzamide] results in increased expression of ZMIZ1 mRNA (PMID 27188386)
- [NOG protein co-treated with methylmercuric chloride co-treated with the compound co-treated with 4-(5-benzo(1,3)dioxol-5-yl-4-pyridin-2-yl-1H-imidazol-2-yl)benzamide] results in increased expression of ZNF423 mRNA (PMID 27188386)
- [NOG protein co-treated with Panobinostat co-treated with the compound co-treated with 4-(5-benzo(1,3)dioxol-5-yl-4-pyridin-2-yl-1H-imidazol-2-yl)benzamide] results in decreased expression of NOL4 mRNA (PMID 27188386)
- [NOG protein co-treated with Panobinostat co-treated with the compound co-treated with 4-(5-benzo(1,3)dioxol-5-yl-4-pyridin-2-yl-1H-imidazol-2-yl)benzamide] results in decreased expression of NPY1R mRNA (PMID 27188386)
- [NOG protein co-treated with Panobinostat co-treated with the compound co-treated with 4-(5-benzo(1,3)dioxol-5-yl-4-pyridin-2-yl-1H-imidazol-2-yl)benzamide] results in decreased expression of NPY2R mRNA (PMID 27188386)
- [NOG protein co-treated with Panobinostat co-treated with the compound co-treated with 4-(5-benzo(1,3)dioxol-5-yl-4-pyridin-2-yl-1H-imidazol-2-yl)benzamide] results in decreased expression of NR2F2 mRNA (PMID 27188386)
- [NOG protein co-treated with Panobinostat co-treated with the compound co-treated with 4-(5-benzo(1,3)dioxol-5-yl-4-pyridin-2-yl-1H-imidazol-2-yl)benzamide] results in decreased expression of NRG1 mRNA (PMID 27188386)
- [NOG protein co-treated with Panobinostat co-treated with the compound co-treated with 4-(5-benzo(1,3)dioxol-5-yl-4-pyridin-2-yl-1H-imidazol-2-yl)benzamide] results in decreased expression of NRIP3 mRNA (PMID 27188386)
- [NOG protein co-treated with Panobinostat co-treated with the compound co-treated with 4-(5-benzo(1,3)dioxol-5-yl-4-pyridin-2-yl-1H-imidazol-2-yl)benzamide] results in decreased expression of NRXN2 mRNA (PMID 27188386)
- [NOG protein co-treated with Panobinostat co-treated with the compound co-treated with 4-(5-benzo(1,3)dioxol-5-yl-4-pyridin-2-yl-1H-imidazol-2-yl)benzamide] results in decreased expression of NSD2 mRNA (PMID 27188386)
- [NOG protein co-treated with Panobinostat co-treated with the compound co-treated with 4-(5-benzo(1,3)dioxol-5-yl-4-pyridin-2-yl-1H-imidazol-2-yl)benzamide] results in decreased expression of NTN4 mRNA (PMID 27188386)
- [NOG protein co-treated with Panobinostat co-treated with the compound co-treated with 4-(5-benzo(1,3)dioxol-5-yl-4-pyridin-2-yl-1H-imidazol-2-yl)benzamide] results in decreased expression of OLA1 mRNA (PMID 27188386)
- [NOG protein co-treated with Panobinostat co-treated with the compound co-treated with 4-(5-benzo(1,3)dioxol-5-yl-4-pyridin-2-yl-1H-imidazol-2-yl)benzamide] results in decreased expression of OPRK1 mRNA (PMID 27188386)
- [NOG protein co-treated with Panobinostat co-treated with the compound co-treated with 4-(5-benzo(1,3)dioxol-5-yl-4-pyridin-2-yl-1H-imidazol-2-yl)benzamide] results in decreased expression of ORM1 mRNA (PMID 27188386)
- [NOG protein co-treated with Panobinostat co-treated with the compound co-treated with 4-(5-benzo(1,3)dioxol-5-yl-4-pyridin-2-yl-1H-imidazol-2-yl)benzamide] results in decreased expression of OTX2 mRNA (PMID 27188386)
- [NOG protein co-treated with Panobinostat co-treated with the compound co-treated with 4-(5-benzo(1,3)dioxol-5-yl-4-pyridin-2-yl-1H-imidazol-2-yl)benzamide] results in decreased expression of PAK3 mRNA (PMID 27188386)
- [NOG protein co-treated with Panobinostat co-treated with the compound co-treated with 4-(5-benzo(1,3)dioxol-5-yl-4-pyridin-2-yl-1H-imidazol-2-yl)benzamide] results in decreased expression of PAMR1 mRNA (PMID 27188386)
- [NOG protein co-treated with Panobinostat co-treated with the compound co-treated with 4-(5-benzo(1,3)dioxol-5-yl-4-pyridin-2-yl-1H-imidazol-2-yl)benzamide] results in decreased expression of PAX6 mRNA (PMID 27188386)
- [NOG protein co-treated with Panobinostat co-treated with the compound co-treated with 4-(5-benzo(1,3)dioxol-5-yl-4-pyridin-2-yl-1H-imidazol-2-yl)benzamide] results in decreased expression of PCDHB14 mRNA (PMID 27188386)
- [NOG protein co-treated with Panobinostat co-treated with the compound co-treated with 4-(5-benzo(1,3)dioxol-5-yl-4-pyridin-2-yl-1H-imidazol-2-yl)benzamide] results in decreased expression of PCM1 mRNA (PMID 27188386)
- [NOG protein co-treated with Panobinostat co-treated with the compound co-treated with 4-(5-benzo(1,3)dioxol-5-yl-4-pyridin-2-yl-1H-imidazol-2-yl)benzamide] results in decreased expression of PCMTD1 mRNA (PMID 27188386)
- [NOG protein co-treated with Panobinostat co-treated with the compound co-treated with 4-(5-benzo(1,3)dioxol-5-yl-4-pyridin-2-yl-1H-imidazol-2-yl)benzamide] results in decreased expression of PDE10A mRNA (PMID 27188386)
- [NOG protein co-treated with Panobinostat co-treated with the compound co-treated with 4-(5-benzo(1,3)dioxol-5-yl-4-pyridin-2-yl-1H-imidazol-2-yl)benzamide] results in decreased expression of PHIP mRNA (PMID 27188386)
- [NOG protein co-treated with Panobinostat co-treated with the compound co-treated with 4-(5-benzo(1,3)dioxol-5-yl-4-pyridin-2-yl-1H-imidazol-2-yl)benzamide] results in decreased expression of PHTF2 mRNA (PMID 27188386)
- [NOG protein co-treated with Panobinostat co-treated with the compound co-treated with 4-(5-benzo(1,3)dioxol-5-yl-4-pyridin-2-yl-1H-imidazol-2-yl)benzamide] results in decreased expression of PLEKHM3 mRNA (PMID 27188386)
- [NOG protein co-treated with Panobinostat co-treated with the compound co-treated with 4-(5-benzo(1,3)dioxol-5-yl-4-pyridin-2-yl-1H-imidazol-2-yl)benzamide] results in decreased expression of PLXNC1 mRNA (PMID 27188386)
- [NOG protein co-treated with Panobinostat co-treated with the compound co-treated with 4-(5-benzo(1,3)dioxol-5-yl-4-pyridin-2-yl-1H-imidazol-2-yl)benzamide] results in decreased expression of POLI mRNA (PMID 27188386)
- [NOG protein co-treated with Panobinostat co-treated with the compound co-treated with 4-(5-benzo(1,3)dioxol-5-yl-4-pyridin-2-yl-1H-imidazol-2-yl)benzamide] results in decreased expression of PON1 mRNA (PMID 27188386)
- [NOG protein co-treated with Panobinostat co-treated with the compound co-treated with 4-(5-benzo(1,3)dioxol-5-yl-4-pyridin-2-yl-1H-imidazol-2-yl)benzamide] results in decreased expression of POPDC3 mRNA (PMID 27188386)
- [NOG protein co-treated with Panobinostat co-treated with the compound co-treated with 4-(5-benzo(1,3)dioxol-5-yl-4-pyridin-2-yl-1H-imidazol-2-yl)benzamide] results in decreased expression of POU3F1 mRNA (PMID 27188386)
- [NOG protein co-treated with Panobinostat co-treated with the compound co-treated with 4-(5-benzo(1,3)dioxol-5-yl-4-pyridin-2-yl-1H-imidazol-2-yl)benzamide] results in decreased expression of PPM1A mRNA (PMID 27188386)
- [NOG protein co-treated with Panobinostat co-treated with the compound co-treated with 4-(5-benzo(1,3)dioxol-5-yl-4-pyridin-2-yl-1H-imidazol-2-yl)benzamide] results in decreased expression of PPOX mRNA (PMID 27188386)
- [NOG protein co-treated with Panobinostat co-treated with the compound co-treated with 4-(5-benzo(1,3)dioxol-5-yl-4-pyridin-2-yl-1H-imidazol-2-yl)benzamide] results in decreased expression of PPP1R9A mRNA (PMID 27188386)
- [NOG protein co-treated with Panobinostat co-treated with the compound co-treated with 4-(5-benzo(1,3)dioxol-5-yl-4-pyridin-2-yl-1H-imidazol-2-yl)benzamide] results in decreased expression of PPP2R2B mRNA (PMID 27188386)
- [NOG protein co-treated with Panobinostat co-treated with the compound co-treated with 4-(5-benzo(1,3)dioxol-5-yl-4-pyridin-2-yl-1H-imidazol-2-yl)benzamide] results in decreased expression of PRDM16 mRNA (PMID 27188386)
- [NOG protein co-treated with Panobinostat co-treated with the compound co-treated with 4-(5-benzo(1,3)dioxol-5-yl-4-pyridin-2-yl-1H-imidazol-2-yl)benzamide] results in decreased expression of PROK2 mRNA (PMID 27188386)
- [NOG protein co-treated with Panobinostat co-treated with the compound co-treated with 4-(5-benzo(1,3)dioxol-5-yl-4-pyridin-2-yl-1H-imidazol-2-yl)benzamide] results in decreased expression of PRSS23 mRNA (PMID 27188386)
- [NOG protein co-treated with Panobinostat co-treated with the compound co-treated with 4-(5-benzo(1,3)dioxol-5-yl-4-pyridin-2-yl-1H-imidazol-2-yl)benzamide] results in decreased expression of PRUNE2 mRNA (PMID 27188386)
- [NOG protein co-treated with Panobinostat co-treated with the compound co-treated with 4-(5-benzo(1,3)dioxol-5-yl-4-pyridin-2-yl-1H-imidazol-2-yl)benzamide] results in decreased expression of PTGS1 mRNA (PMID 27188386)
- [NOG protein co-treated with Panobinostat co-treated with the compound co-treated with 4-(5-benzo(1,3)dioxol-5-yl-4-pyridin-2-yl-1H-imidazol-2-yl)benzamide] results in decreased expression of PTPN5 mRNA (PMID 27188386)
- [NOG protein co-treated with Panobinostat co-treated with the compound co-treated with 4-(5-benzo(1,3)dioxol-5-yl-4-pyridin-2-yl-1H-imidazol-2-yl)benzamide] results in decreased expression of PTPRN2 mRNA (PMID 27188386)
- [NOG protein co-treated with Panobinostat co-treated with the compound co-treated with 4-(5-benzo(1,3)dioxol-5-yl-4-pyridin-2-yl-1H-imidazol-2-yl)benzamide] results in decreased expression of PTPRO mRNA (PMID 27188386)
- [NOG protein co-treated with Panobinostat co-treated with the compound co-treated with 4-(5-benzo(1,3)dioxol-5-yl-4-pyridin-2-yl-1H-imidazol-2-yl)benzamide] results in decreased expression of PURG mRNA (PMID 27188386)
- [NOG protein co-treated with Panobinostat co-treated with the compound co-treated with 4-(5-benzo(1,3)dioxol-5-yl-4-pyridin-2-yl-1H-imidazol-2-yl)benzamide] results in decreased expression of RAB33A mRNA (PMID 27188386)
- [NOG protein co-treated with Panobinostat co-treated with the compound co-treated with 4-(5-benzo(1,3)dioxol-5-yl-4-pyridin-2-yl-1H-imidazol-2-yl)benzamide] results in decreased expression of RAB3IP mRNA (PMID 27188386)
- [NOG protein co-treated with Panobinostat co-treated with the compound co-treated with 4-(5-benzo(1,3)dioxol-5-yl-4-pyridin-2-yl-1H-imidazol-2-yl)benzamide] results in decreased expression of RASA2 mRNA (PMID 27188386)
- [NOG protein co-treated with Panobinostat co-treated with the compound co-treated with 4-(5-benzo(1,3)dioxol-5-yl-4-pyridin-2-yl-1H-imidazol-2-yl)benzamide] results in decreased expression of RASSF10 mRNA (PMID 27188386)
- [NOG protein co-treated with Panobinostat co-treated with the compound co-treated with 4-(5-benzo(1,3)dioxol-5-yl-4-pyridin-2-yl-1H-imidazol-2-yl)benzamide] results in decreased expression of RAX mRNA (PMID 27188386)
- [NOG protein co-treated with Panobinostat co-treated with the compound co-treated with 4-(5-benzo(1,3)dioxol-5-yl-4-pyridin-2-yl-1H-imidazol-2-yl)benzamide] results in decreased expression of RBFOX3 mRNA (PMID 27188386)
- [NOG protein co-treated with Panobinostat co-treated with the compound co-treated with 4-(5-benzo(1,3)dioxol-5-yl-4-pyridin-2-yl-1H-imidazol-2-yl)benzamide] results in decreased expression of RBM24 mRNA (PMID 27188386)
- [NOG protein co-treated with Panobinostat co-treated with the compound co-treated with 4-(5-benzo(1,3)dioxol-5-yl-4-pyridin-2-yl-1H-imidazol-2-yl)benzamide] results in decreased expression of RDM1 mRNA (PMID 27188386)
- [NOG protein co-treated with Panobinostat co-treated with the compound co-treated with 4-(5-benzo(1,3)dioxol-5-yl-4-pyridin-2-yl-1H-imidazol-2-yl)benzamide] results in decreased expression of RFX3 mRNA (PMID 27188386)
- [NOG protein co-treated with Panobinostat co-treated with the compound co-treated with 4-(5-benzo(1,3)dioxol-5-yl-4-pyridin-2-yl-1H-imidazol-2-yl)benzamide] results in decreased expression of RGMA mRNA (PMID 27188386)
- [NOG protein co-treated with Panobinostat co-treated with the compound co-treated with 4-(5-benzo(1,3)dioxol-5-yl-4-pyridin-2-yl-1H-imidazol-2-yl)benzamide] results in decreased expression of RHOH mRNA (PMID 27188386)
- [NOG protein co-treated with Panobinostat co-treated with the compound co-treated with 4-(5-benzo(1,3)dioxol-5-yl-4-pyridin-2-yl-1H-imidazol-2-yl)benzamide] results in decreased expression of RMST mRNA (PMID 27188386)
- [NOG protein co-treated with Panobinostat co-treated with the compound co-treated with 4-(5-benzo(1,3)dioxol-5-yl-4-pyridin-2-yl-1H-imidazol-2-yl)benzamide] results in decreased expression of RNF175 mRNA (PMID 27188386)
- [NOG protein co-treated with Panobinostat co-treated with the compound co-treated with 4-(5-benzo(1,3)dioxol-5-yl-4-pyridin-2-yl-1H-imidazol-2-yl)benzamide] results in decreased expression of RNF182 mRNA (PMID 27188386)
- [NOG protein co-treated with Panobinostat co-treated with the compound co-treated with 4-(5-benzo(1,3)dioxol-5-yl-4-pyridin-2-yl-1H-imidazol-2-yl)benzamide] results in decreased expression of ROBO2 mRNA (PMID 27188386)
- [NOG protein co-treated with Panobinostat co-treated with the compound co-treated with 4-(5-benzo(1,3)dioxol-5-yl-4-pyridin-2-yl-1H-imidazol-2-yl)benzamide] results in decreased expression of RPL31 mRNA (PMID 27188386)
- [NOG protein co-treated with Panobinostat co-treated with the compound co-treated with 4-(5-benzo(1,3)dioxol-5-yl-4-pyridin-2-yl-1H-imidazol-2-yl)benzamide] results in decreased expression of RPS6KA6 mRNA (PMID 27188386)
- [NOG protein co-treated with Panobinostat co-treated with the compound co-treated with 4-(5-benzo(1,3)dioxol-5-yl-4-pyridin-2-yl-1H-imidazol-2-yl)benzamide] results in decreased expression of RRAGD mRNA (PMID 27188386)
- [NOG protein co-treated with Panobinostat co-treated with the compound co-treated with 4-(5-benzo(1,3)dioxol-5-yl-4-pyridin-2-yl-1H-imidazol-2-yl)benzamide] results in decreased expression of RSPO2 mRNA (PMID 27188386)
- [NOG protein co-treated with Panobinostat co-treated with the compound co-treated with 4-(5-benzo(1,3)dioxol-5-yl-4-pyridin-2-yl-1H-imidazol-2-yl)benzamide] results in decreased expression of RTN1 mRNA (PMID 27188386)
- [NOG protein co-treated with Panobinostat co-treated with the compound co-treated with 4-(5-benzo(1,3)dioxol-5-yl-4-pyridin-2-yl-1H-imidazol-2-yl)benzamide] results in decreased expression of RYR3 mRNA (PMID 27188386)
- [NOG protein co-treated with Panobinostat co-treated with the compound co-treated with 4-(5-benzo(1,3)dioxol-5-yl-4-pyridin-2-yl-1H-imidazol-2-yl)benzamide] results in decreased expression of S1PR3 mRNA (PMID 27188386)
- [NOG protein co-treated with Panobinostat co-treated with the compound co-treated with 4-(5-benzo(1,3)dioxol-5-yl-4-pyridin-2-yl-1H-imidazol-2-yl)benzamide] results in decreased expression of SALL2 mRNA (PMID 27188386)
- [NOG protein co-treated with Panobinostat co-treated with the compound co-treated with 4-(5-benzo(1,3)dioxol-5-yl-4-pyridin-2-yl-1H-imidazol-2-yl)benzamide] results in decreased expression of SALL3 mRNA (PMID 27188386)
- [NOG protein co-treated with Panobinostat co-treated with the compound co-treated with 4-(5-benzo(1,3)dioxol-5-yl-4-pyridin-2-yl-1H-imidazol-2-yl)benzamide] results in decreased expression of SCCPDH mRNA (PMID 27188386)
- [NOG protein co-treated with Panobinostat co-treated with the compound co-treated with 4-(5-benzo(1,3)dioxol-5-yl-4-pyridin-2-yl-1H-imidazol-2-yl)benzamide] results in decreased expression of SCN7A mRNA (PMID 27188386)
- [NOG protein co-treated with Panobinostat co-treated with the compound co-treated with 4-(5-benzo(1,3)dioxol-5-yl-4-pyridin-2-yl-1H-imidazol-2-yl)benzamide] results in decreased expression of SCUBE2 mRNA (PMID 27188386)
- [NOG protein co-treated with Panobinostat co-treated with the compound co-treated with 4-(5-benzo(1,3)dioxol-5-yl-4-pyridin-2-yl-1H-imidazol-2-yl)benzamide] results in decreased expression of SEMA5A mRNA (PMID 27188386)
- [NOG protein co-treated with Panobinostat co-treated with the compound co-treated with 4-(5-benzo(1,3)dioxol-5-yl-4-pyridin-2-yl-1H-imidazol-2-yl)benzamide] results in decreased expression of SEMA6D mRNA (PMID 27188386)
- [NOG protein co-treated with Panobinostat co-treated with the compound co-treated with 4-(5-benzo(1,3)dioxol-5-yl-4-pyridin-2-yl-1H-imidazol-2-yl)benzamide] results in decreased expression of SERPINF1 mRNA (PMID 27188386)
- [NOG protein co-treated with Panobinostat co-treated with the compound co-treated with 4-(5-benzo(1,3)dioxol-5-yl-4-pyridin-2-yl-1H-imidazol-2-yl)benzamide] results in decreased expression of SESTD1 mRNA (PMID 27188386)
- [NOG protein co-treated with Panobinostat co-treated with the compound co-treated with 4-(5-benzo(1,3)dioxol-5-yl-4-pyridin-2-yl-1H-imidazol-2-yl)benzamide] results in decreased expression of SFMBT1 mRNA (PMID 27188386)
- [NOG protein co-treated with Panobinostat co-treated with the compound co-treated with 4-(5-benzo(1,3)dioxol-5-yl-4-pyridin-2-yl-1H-imidazol-2-yl)benzamide] results in decreased expression of SFRP1 mRNA (PMID 27188386)
- [NOG protein co-treated with Panobinostat co-treated with the compound co-treated with 4-(5-benzo(1,3)dioxol-5-yl-4-pyridin-2-yl-1H-imidazol-2-yl)benzamide] results in decreased expression of SFRP2 mRNA (PMID 27188386)
- [NOG protein co-treated with Panobinostat co-treated with the compound co-treated with 4-(5-benzo(1,3)dioxol-5-yl-4-pyridin-2-yl-1H-imidazol-2-yl)benzamide] results in decreased expression of SHC3 mRNA (PMID 27188386)
- [NOG protein co-treated with Panobinostat co-treated with the compound co-treated with 4-(5-benzo(1,3)dioxol-5-yl-4-pyridin-2-yl-1H-imidazol-2-yl)benzamide] results in decreased expression of SHISA2 mRNA (PMID 27188386)
- [NOG protein co-treated with Panobinostat co-treated with the compound co-treated with 4-(5-benzo(1,3)dioxol-5-yl-4-pyridin-2-yl-1H-imidazol-2-yl)benzamide] results in decreased expression of SHISA6 mRNA (PMID 27188386)
- [NOG protein co-treated with Panobinostat co-treated with the compound co-treated with 4-(5-benzo(1,3)dioxol-5-yl-4-pyridin-2-yl-1H-imidazol-2-yl)benzamide] results in decreased expression of SIX3 mRNA (PMID 27188386)
- [NOG protein co-treated with Panobinostat co-treated with the compound co-treated with 4-(5-benzo(1,3)dioxol-5-yl-4-pyridin-2-yl-1H-imidazol-2-yl)benzamide] results in decreased expression of SIX6 mRNA (PMID 27188386)
- [NOG protein co-treated with Panobinostat co-treated with the compound co-treated with 4-(5-benzo(1,3)dioxol-5-yl-4-pyridin-2-yl-1H-imidazol-2-yl)benzamide] results in decreased expression of SLC16A14 mRNA (PMID 27188386)
- [NOG protein co-treated with Panobinostat co-treated with the compound co-treated with 4-(5-benzo(1,3)dioxol-5-yl-4-pyridin-2-yl-1H-imidazol-2-yl)benzamide] results in decreased expression of SLC25A53 mRNA (PMID 27188386)
- [NOG protein co-treated with Panobinostat co-treated with the compound co-treated with 4-(5-benzo(1,3)dioxol-5-yl-4-pyridin-2-yl-1H-imidazol-2-yl)benzamide] results in decreased expression of SLC27A2 mRNA (PMID 27188386)
- [NOG protein co-treated with Panobinostat co-treated with the compound co-treated with 4-(5-benzo(1,3)dioxol-5-yl-4-pyridin-2-yl-1H-imidazol-2-yl)benzamide] results in decreased expression of SLC6A8 mRNA (PMID 27188386)
- [NOG protein co-treated with Panobinostat co-treated with the compound co-treated with 4-(5-benzo(1,3)dioxol-5-yl-4-pyridin-2-yl-1H-imidazol-2-yl)benzamide] results in decreased expression of SLC9B2 mRNA (PMID 27188386)
- [NOG protein co-treated with Panobinostat co-treated with the compound co-treated with 4-(5-benzo(1,3)dioxol-5-yl-4-pyridin-2-yl-1H-imidazol-2-yl)benzamide] results in decreased expression of SMAD2 mRNA (PMID 27188386)
- [NOG protein co-treated with Panobinostat co-treated with the compound co-treated with 4-(5-benzo(1,3)dioxol-5-yl-4-pyridin-2-yl-1H-imidazol-2-yl)benzamide] results in decreased expression of SMOC1 mRNA (PMID 27188386)
- [NOG protein co-treated with Panobinostat co-treated with the compound co-treated with 4-(5-benzo(1,3)dioxol-5-yl-4-pyridin-2-yl-1H-imidazol-2-yl)benzamide] results in decreased expression of SNX25 mRNA (PMID 27188386)
- [NOG protein co-treated with Panobinostat co-treated with the compound co-treated with 4-(5-benzo(1,3)dioxol-5-yl-4-pyridin-2-yl-1H-imidazol-2-yl)benzamide] results in decreased expression of SOCS3 mRNA (PMID 27188386)
- [NOG protein co-treated with Panobinostat co-treated with the compound co-treated with 4-(5-benzo(1,3)dioxol-5-yl-4-pyridin-2-yl-1H-imidazol-2-yl)benzamide] results in decreased expression of SORCS2 mRNA (PMID 27188386)
- [NOG protein co-treated with Panobinostat co-treated with the compound co-treated with 4-(5-benzo(1,3)dioxol-5-yl-4-pyridin-2-yl-1H-imidazol-2-yl)benzamide] results in decreased expression of SORD mRNA (PMID 27188386)
- [NOG protein co-treated with Panobinostat co-treated with the compound co-treated with 4-(5-benzo(1,3)dioxol-5-yl-4-pyridin-2-yl-1H-imidazol-2-yl)benzamide] results in decreased expression of SOX11 mRNA (PMID 27188386)
- [NOG protein co-treated with Panobinostat co-treated with the compound co-treated with 4-(5-benzo(1,3)dioxol-5-yl-4-pyridin-2-yl-1H-imidazol-2-yl)benzamide] results in decreased expression of SOX2 mRNA (PMID 27188386)
- [NOG protein co-treated with Panobinostat co-treated with the compound co-treated with 4-(5-benzo(1,3)dioxol-5-yl-4-pyridin-2-yl-1H-imidazol-2-yl)benzamide] results in decreased expression of SOX2-OT mRNA (PMID 27188386)
- [NOG protein co-treated with Panobinostat co-treated with the compound co-treated with 4-(5-benzo(1,3)dioxol-5-yl-4-pyridin-2-yl-1H-imidazol-2-yl)benzamide] results in decreased expression of SOX3 mRNA (PMID 27188386)
- [NOG protein co-treated with Panobinostat co-treated with the compound co-treated with 4-(5-benzo(1,3)dioxol-5-yl-4-pyridin-2-yl-1H-imidazol-2-yl)benzamide] results in decreased expression of SPAG9 mRNA (PMID 27188386)
- [NOG protein co-treated with Panobinostat co-treated with the compound co-treated with 4-(5-benzo(1,3)dioxol-5-yl-4-pyridin-2-yl-1H-imidazol-2-yl)benzamide] results in decreased expression of SRCIN1 mRNA (PMID 27188386)
- [NOG protein co-treated with Panobinostat co-treated with the compound co-treated with 4-(5-benzo(1,3)dioxol-5-yl-4-pyridin-2-yl-1H-imidazol-2-yl)benzamide] results in decreased expression of SSBP2 mRNA (PMID 27188386)
- [NOG protein co-treated with Panobinostat co-treated with the compound co-treated with 4-(5-benzo(1,3)dioxol-5-yl-4-pyridin-2-yl-1H-imidazol-2-yl)benzamide] results in decreased expression of ST6GALNAC5 mRNA (PMID 27188386)
- [NOG protein co-treated with Panobinostat co-treated with the compound co-treated with 4-(5-benzo(1,3)dioxol-5-yl-4-pyridin-2-yl-1H-imidazol-2-yl)benzamide] results in decreased expression of STK32A mRNA (PMID 27188386)
- [NOG protein co-treated with Panobinostat co-treated with the compound co-treated with 4-(5-benzo(1,3)dioxol-5-yl-4-pyridin-2-yl-1H-imidazol-2-yl)benzamide] results in decreased expression of STOX1 mRNA (PMID 27188386)
- [NOG protein co-treated with Panobinostat co-treated with the compound co-treated with 4-(5-benzo(1,3)dioxol-5-yl-4-pyridin-2-yl-1H-imidazol-2-yl)benzamide] results in decreased expression of SYNCRIP mRNA (PMID 27188386)
- [NOG protein co-treated with Panobinostat co-treated with the compound co-treated with 4-(5-benzo(1,3)dioxol-5-yl-4-pyridin-2-yl-1H-imidazol-2-yl)benzamide] results in decreased expression of SYT11 mRNA (PMID 27188386)
- [NOG protein co-treated with Panobinostat co-treated with the compound co-treated with 4-(5-benzo(1,3)dioxol-5-yl-4-pyridin-2-yl-1H-imidazol-2-yl)benzamide] results in decreased expression of SYTL2 mRNA (PMID 27188386)
- [NOG protein co-treated with Panobinostat co-treated with the compound co-treated with 4-(5-benzo(1,3)dioxol-5-yl-4-pyridin-2-yl-1H-imidazol-2-yl)benzamide] results in decreased expression of TBC1D30 mRNA (PMID 27188386)
- [NOG protein co-treated with Panobinostat co-treated with the compound co-treated with 4-(5-benzo(1,3)dioxol-5-yl-4-pyridin-2-yl-1H-imidazol-2-yl)benzamide] results in decreased expression of TDRKH mRNA (PMID 27188386)
- [NOG protein co-treated with Panobinostat co-treated with the compound co-treated with 4-(5-benzo(1,3)dioxol-5-yl-4-pyridin-2-yl-1H-imidazol-2-yl)benzamide] results in decreased expression of TGFBI mRNA (PMID 27188386)
- [NOG protein co-treated with Panobinostat co-treated with the compound co-treated with 4-(5-benzo(1,3)dioxol-5-yl-4-pyridin-2-yl-1H-imidazol-2-yl)benzamide] results in decreased expression of THAP2 mRNA (PMID 27188386)
- [NOG protein co-treated with Panobinostat co-treated with the compound co-treated with 4-(5-benzo(1,3)dioxol-5-yl-4-pyridin-2-yl-1H-imidazol-2-yl)benzamide] results in decreased expression of THAP9 mRNA (PMID 27188386)
- [NOG protein co-treated with Panobinostat co-treated with the compound co-treated with 4-(5-benzo(1,3)dioxol-5-yl-4-pyridin-2-yl-1H-imidazol-2-yl)benzamide] results in decreased expression of TLE4 mRNA (PMID 27188386)
- [NOG protein co-treated with Panobinostat co-treated with the compound co-treated with 4-(5-benzo(1,3)dioxol-5-yl-4-pyridin-2-yl-1H-imidazol-2-yl)benzamide] results in decreased expression of TMEM163 mRNA (PMID 27188386)
- [NOG protein co-treated with Panobinostat co-treated with the compound co-treated with 4-(5-benzo(1,3)dioxol-5-yl-4-pyridin-2-yl-1H-imidazol-2-yl)benzamide] results in decreased expression of TMEM169 mRNA (PMID 27188386)
- [NOG protein co-treated with Panobinostat co-treated with the compound co-treated with 4-(5-benzo(1,3)dioxol-5-yl-4-pyridin-2-yl-1H-imidazol-2-yl)benzamide] results in decreased expression of TMEM170B mRNA (PMID 27188386)
- [NOG protein co-treated with Panobinostat co-treated with the compound co-treated with 4-(5-benzo(1,3)dioxol-5-yl-4-pyridin-2-yl-1H-imidazol-2-yl)benzamide] results in decreased expression of TMEM178A mRNA (PMID 27188386)
- [NOG protein co-treated with Panobinostat co-treated with the compound co-treated with 4-(5-benzo(1,3)dioxol-5-yl-4-pyridin-2-yl-1H-imidazol-2-yl)benzamide] results in decreased expression of TMEM18 mRNA (PMID 27188386)
- [NOG protein co-treated with Panobinostat co-treated with the compound co-treated with 4-(5-benzo(1,3)dioxol-5-yl-4-pyridin-2-yl-1H-imidazol-2-yl)benzamide] results in decreased expression of TMEM74 mRNA (PMID 27188386)
- [NOG protein co-treated with Panobinostat co-treated with the compound co-treated with 4-(5-benzo(1,3)dioxol-5-yl-4-pyridin-2-yl-1H-imidazol-2-yl)benzamide] results in decreased expression of TMEM88 mRNA (PMID 27188386)
- [NOG protein co-treated with Panobinostat co-treated with the compound co-treated with 4-(5-benzo(1,3)dioxol-5-yl-4-pyridin-2-yl-1H-imidazol-2-yl)benzamide] results in decreased expression of TOX2 mRNA (PMID 27188386)

Compound: dorsomorphin (MeSH C516138)
